Kinetic measurements of one enzymatic reaction
Candida albicans:
  - forward direction; rate law Michaelis-Menten; pH 7.4, 37 °C; Km(Ketoconazole) 5e-08 M, concentration(Ketoconazole) 9.38e-09 to 6e-07 M

Reaction: Ketoconazole <-> Ketoconazole (SABIO-RK)